WSB2 (Homo sapiens): relations recorded in Comparative Toxicogenomics Database
Pathway Commons computed the links between genes from records about chemicals. Many just mean that two genes share a chemical or a treatment in the cited papers.

WSB2 has its expression controlled by INS [PMID 28628672].
WSB2 is affected by 3-isobutyl-1-methyl-7H-xanthine [PMID 28628672]; 4,4'-sulfonyldiphenol [PMID 28628672]; Arsenic Trioxide [PMID 15725085]; CGP 52608 [PMID 28238834]; acrolein [PMID 32699268, 32845096]; all-trans-retinoic acid [PMID 33167477]; alpha-pinene [PMID 32699268]; copper(II) sulfate [PMID 19549813]; coumestrol [PMID 19167446]; cyclosporin A [PMID 25562108]; dexamethasone [PMID 28628672]; diazinon [PMID 22964155]; diethylstilbestrol [PMID 36621641]; hydrogen peroxide [PMID 21179406]; indometacin [PMID 28628672]; lead diacetate [PMID 22839698]; lead(0) [PMID 28903495]; ozone [PMID 32699268, 32845096]; paracetamol [PMID 21420995]; temozolomide [PMID 31758290]; uranium atom [PMID 15672453]; valproic acid [PMID 23179753, 25979313, 29154799]; volatile organic compound [PMID 32699268]; zinc protoporphyrin [PMID 22839698].
WSB2 is in a complex with RORA.